Organisms with evidence: Synechocystis sp. PCC 6803, Chlamydomonas reinhardtii, Arabidopsis thaliana, Synechococcus elongatus PCC 7942 = FACHB-805
Source: MetaCyc

Steps:
1. hν + a reduced plastocyanin + an oxidized ferredoxin [iron-sulfur] cluster [out] => an oxidized plastocyanin + a reduced ferredoxin [iron-sulfur] cluster [out] (EC 1.97.1.12)
   enzyme: photosystem I [Synechocystis sp. PCC 6803], encoded by psaK2 (sll0629) + psaM (smr0005) + psaL (slr1655) + psaK1 (ssr0390) + psaJ (sml0008) + psaL (smr0004) + psaF (sll0819) + psaE (ssr2831) + psaD (slr0737) + psaC (ssl0563) + psaA (slr1834) + psaB (slr1835); located in thylakoid membrane
   enzyme: ferredoxin oxidoreductase [Chlamydomonas reinhardtii], encoded by psaC (Q00914); located in chloroplast
   enzyme: photosystem I [Arabidopsis thaliana], encoded by PsaO (At1g08380) + PsaG (At1g55670) + PsaK (At1g30380) + PsaF (At1g31330) + PsaH1 (At3g16140) + PsaL (At4g12800) + psaE2 (At2g20260) + psaC (AtCg01060) + psaD1 (At4g02770) + psaA (AtCg00350) + psaB (AtCg00340); located in plastid
   enzyme: photosystem I [Synechococcus elongatus], encoded by psaL (Synpcc7942_2342) + psaK (Q31R80) + psaJ (Synpcc7942_1249) + psaI (P95823) + psaF (Q31NT9) + psaE (Synpcc7942_1322) + psaD (Q31PI7) + psaC (Synpcc7942_0535) + psaA (Synpcc7942_2049) + psaB (Synpcc7942_2048); located in thylakoid membrane
   enzyme: photosystem I [Chlamydomonas reinhardtii], encoded by PsaO (A8JCL6) + PsaL (A8IL32) + PsaK (P14225) + psaJ (P59777) + PsaI (A8IFG7) + PsaH (P13352) + PsaG (P14224) + PsaF (P12356) + PsaE (P12352) + PsaD (Q39615) + psaC (Q00914) + psaB (P09144) + psaA (P12154); located in chloroplast
   enzyme: photosystem I [Chlamydomonas reinhardtii], encoded by PsaN (Q9AXJ2); located in chloroplast thylakoid membrane
   enzyme: photosystem I, encoded by PsaN (P49107;P49107)
   follows step 3
2. 2 reduced ferredoxin [iron-sulfur] cluster [out] + 6 H+ [out] + a plastoquinone => 4 H+ + 2 oxidized ferredoxin [iron-sulfur] cluster [out] + a plastoquinol (EC 7.1.1.10)
   enzyme: ferredoxin:plastoquinone oxidoreductase, gene not recorded
3. a plastoquinol + 2 oxidized plastocyanin + 2 H+ [out] => a plastoquinone + 2 reduced plastocyanin + 4 H+ (EC 7.1.1.6)
   enzyme: plastoquinol-plastocyanin reductase [Chlamydomonas reinhardtii], encoded by petA (P23577) + petB (Q00471) + petD (P23230) + petG (Q08362) + petL (P50369) + PETN (CHLREDRAFT_177155) + petM (Q42496) + petC (P49728)
   enzyme: plastoquinol-plastocyanin reductase [Synechococcus elongatus], encoded by petC (Synpcc7942_1232) + petM (Synpcc7942_2426) + petD (Synpcc7942_2332) + petG (Synpcc7942_1479) + petN (Synpcc7942_0475) + petB (Synpcc7942_2331) + petA (Synpcc7942_1231)

Genes (35): psaK2, psaM, psaL, psaK1, psaJ, psaF, psaE, psaD, psaC, psaA, psaB, PsaO, PsaG, PsaK, PsaF, PsaH1, PsaL, psaE2, psaD1, psaK, psaI, PsaI, PsaH, PsaE, PsaD, PsaN, petA, petB, petD, petG, petL, PETN, petM, petC, petN

This is the pathway cyclic electron flow

Identifier: PWY-8270
Pathway class: Electron Transfer Chains; Photosynthesis
Expected taxonomic range: Cyanobacteriota; Dictyochophyceae; Glaucocystophyceae; Chlorarachniophyceae; Raphidophyceae; Eustigmatophyceae; Dinophyceae; Chromerida; Bacillariophyta; Cryptophyta; Haptophyceae; Xanthophyceae; Chlorophyta; Euglenozoa; Rhodophyta; Phaeophyceae; Chrysophyceae; Bacteria; Viridiplantae
